MNXR192102: Glucose-1-phosphate thymidylyltransferase

Reaction: dTDP-alpha-D-glucose (MNXM1105949) + diphosphate (MNXM11) = D-glucopyranose 1-phosphate (MNXM1364212) + H(+) (MNXM1) + dTTP (MNXM394)
Mass and charge balanced.
Compounds:
- dTDP-alpha-D-glucose (MNXM1105949; chebi:57477), C16H24N2O16P2, charge -2, SMILES CC1=CN([C@H]2C[C@H](O)[C@@H](COP(=O)([O-])OP(=O)([O-])O[C@H]3O[C@H](CO)[C@@H](O)[C@H](O)[C@H]3O)O2)C(=O)NC1=O
- diphosphate (MNXM11; chebi:33019), HO7P2, charge -3, SMILES [H]OP(=O)([O-])OP(=O)([O-])[O-]
- D-glucopyranose 1-phosphate (MNXM1364212; chebi:57629), C6H11O9P, charge -2, SMILES O=P([O-])([O-])OC1O[C@H](CO)[C@@H](O)[C@H](O)[C@H]1O
- H(+) (MNXM1; mnx:PROTON), H, charge 1, SMILES [H+]
- dTTP (MNXM394; chebi:37568), C10H13N2O14P3, charge -4, SMILES CC1=CN([C@H]2C[C@H](O)[C@@H](COP(=O)([O-])OP(=O)([O-])OP(=O)([O-])[O-])O2)C(=O)NC1=O
EC numbers: 2.7.7.24 (glucose-1-phosphate thymidylyltransferase); 2.7.7.9 (UTP--glucose-1-phosphate uridylyltransferase)

The same reaction in each source database:
- BiGG G1PTT (Glucose-1-phosphate thymidylyltransferase): DTDPglucose + Diphosphate = DTTP C10H13N2O14P3 + D-Glucose 1-phosphate + H+
- SABIO-RK 2281: D-Glucose 1-phosphate + dTTP = Diphosphate + dTDPglucose
- VMH G1PTT: h + D-Glucose 1-phosphate + dTTP => Diphosphate + dTDP-glucose(2-)
